# MRN double-strand break repair complex
Organism: Mus musculus
Complex Portal accession: CPX-4703
Also called: Rad50 complex; MRX complex; RAD50-MRE11-NBN complex; Mre11 complex; Rad50-Rad32-Nbs1 complex; M/R/N complex; RMX complex
Assembly: Heterohexamer

Endo- and exonuclease complex that plays a central role in double-strand break (DSB) repair, DNA recombination, maintenance of telomere integrity and meiosis. It possesses single-strand endonuclease activity and double-strand-specific 3'-5' exonuclease activity, which are provided by Mre11.The complex may also be required for DNA damage signaling via activation of the Atm kinase (Q62388). In telomeres the MRN complex may modulate t-loop formation. MRN complex is part of the BRCA1-C complex (CPX-4722).

Properties: MRN complex has a distinct architecture consisting of a large globular domain, from which two 40 to 50 nm arms protruded. The core of the MRN complex is composed by two Rad50 and two Mre11 subunits. Within each Rad50 subunit the N-terminal Walker A and the C-terminal Walker B nucleotide binding motifs stably associate with one another to form a bipartite ATP-binding cassette (ABC)-type ATPase domain that preferentially binds and partially unwinds two broken dsDNA termini. The two Rad50 subunits, tethering the broken dsDNA ends bind through the coordination of a unique zinc ion forming the 2xRad50 homodimer. Formation of the stable 2xMre11:2xRad50 core complex is achieved by each unit of the Mre11 dimer binding a Rad50 molecule at the intersection of its globular and coiled-coil domains. Formation of the 2xMre11:2xRad50 core ensure the two broken dsDNA termini to remain in close proximity. Each Mre11 subunit contacts a Nbn molecule.

Gene Ontology: ATP binding (GO:0005524); magnesium ion binding (GO:0000287); DNA double-strand break processing (GO:0000729); ATPase activity (GO:0016887); 3'-5'-exodeoxyribonuclease activity (GO:0008296); Mre11 complex (GO:0030870); chromosomal region (GO:0098687); endodeoxyribonuclease activity (GO:0004520)

Components:
- manganese(2+) (CHEBI:29035), 4 copies
- zinc(2+) (CHEBI:29105), 1 copy
- Rad50 (DNA repair protein RAD50, UniProt P70388), 2 copies
- Mre11a (Double-strand break repair protein MRE11, UniProt Q61216), 2 copies
- Nbn (Nibrin, UniProt Q9R207), 2 copies

Ligands: Magnesium(2+) (CHEBI:18420)
EC: 3.1, 3.6
Rhea reactions: RHEA:13065
Evidence: biological system reconstruction evidence based on orthology evidence used in manual assertion (ECO:0005544)
References: PMID 18522810, PMID 26512707, PMID 29709199, PMID 12949583, PMID 22078559, PMID 28867292, PMID 31147924